Role of IGFBP2/PTPRB in osteoblast differentitiation (Human)
GO-CAM causal activity model. Organism: Homo sapiens.

Activities:
1. receptor ligand inhibitor activity, enabled by IGFBP2 [direct assay: PMID 22869525]
   input: PTPRB [PMID 22869525]
   occurs in: extracellular region [PMID 22869525]
   part of: osteoblast differentiation [PMID 26773517]
   directly negatively regulates (-) step 2 (PTPRB transmembrane receptor protein tyrosine phosphatase activity) [direct assay: PMID 22869525]

2. transmembrane receptor protein tyrosine phosphatase activity, enabled by PTPRB [author statement supported by traceable reference: PMID 2170109]
   input: PTEN [PMID 22869525]
   occurs in: plasma membrane [PMID 22869525]
   part of: osteoblast differentiation [PMID 22869525]
   directly positively regulates (+) step 3 (PTEN inositol-1,3,4,5,6-pentakisphosphate 3-phosphatase activity) [author statement supported by traceable reference: PMID 2170109]

3. inositol-1,3,4,5,6-pentakisphosphate 3-phosphatase activity, enabled by PTEN [direct assay: PMID 11418101]
   occurs in: plasma membrane [PMID 10760291]
   part of: negative regulation of osteoblast differentiation [PMID 22869525]
   indirectly negatively regulates (-) step 4 (AKT1 protein kinase activity) [direct assay: PMID 11418101]

4. protein kinase activity, enabled by AKT1 [direct assay: PMID 31204173]
   occurs in: cytoplasm [PMID 26440888]
   part of: osteoblast differentiation [PMID 22869525]

Gene products: AKT1, IGFBP2, PTEN, PTPRB